MNXR151199: S-adenosyl-L-methionine:2-methoxy-6-all-trans-polyprenyl-1,4-benzoquinol 5-C-methyltransferase

Reaction: S-adenosyl-L-homocysteine (MNXM1102167) + H(+) (MNXM1) + 6-Methoxy-3-methyl-2-all-trans-polyprenyl-1,4-benzoquinol (MNXM729287) = S-adenosyl-L-methionine (MNXM1363767) + 2-Methoxy-6-all-trans-polyprenyl-1,4-benzoquinol (MNXM728380)
Mass and charge balanced.
EC numbers: 2.1.1.201 (2-methoxy-6-polyprenyl-1,4-benzoquinol methylase)

The same reaction in each source database:
- KEGG R09737 (S-adenosyl-L-methionine:2-methoxy-6-all-trans-polyprenyl-1,4-benzoquinol 5-C-methyltransferase): S-Adenosyl-L-methionine + 2-Methoxy-6-all-trans-polyprenyl-1,4-benzoquinol <=> S-Adenosyl-L-homocysteine + 6-Methoxy-3-methyl-2-all-trans-polyprenyl-1,4-benzoquinol
